Possible Homo sapiens genes, matched automatically to the figure's text: HNRNPUL1, TCEAL9, DUS2, PRPF40A, ZBTB14, ACTR3, TNKS2, ERF, EPDR1, MAPK3, NF2, SCAND1, DNPEP, MYRF, MAG, LEPROTL1, RHO, ENY2, SERTAD2, MRPS16, TIMCC, RBFOX2, RERE

Caption: Gene interaction network map. This network consists of the top ranked network found associated with the role of RhoE in neurological disease, hereditary disorder and organismal injury and abnormalities.
Paper: Ingenuity pathway analysis of differentially expressed genes involved in signaling pathways and molecular networks in RhoE gene-edited cardiomyocytes. Zhongming Shao, et al. Int J Mol Med. 2020 Sep;46(3):1225-1238. PMC7388835, Figure 6
Pathway figure: Gene interaction network map
